1-Acyl-sn-glycero-3-phosphoethanolamine hexadecanoyl (cpd15316) in ModelSEED biochemistry

formula C21H44NO7P, charge 0, mass 453.0

BiGG 1agpe160

Formed in:
- H2O + phosphatidylethanolamine dihexadecanoyl <=> H+ + Palmitate + 1-Acyl-sn-glycero-3-phosphoethanolamine hexadecanoyl (rxn09154, EC 3.1.1.4)
Consumed in:
- H2O + 1-Acyl-sn-glycero-3-phosphoethanolamine hexadecanoyl <=> H+ + Palmitate + Glycerophosphoethanolamine (rxn08806, EC 3.1.1.5)